iECP_1309: iron metabolism
Organism: Escherichia coli 536
2 reactions and 2 genes.

reaction | equation | compartment | EC | gene rule | PMID
FEex: Iron transporter | Iron [extracellular space] <-> Iron [periplasm] | several | - | ECP_1940 or ECP_1939 | -
FEpp: Iron transporter | Iron [periplasm] <-> Iron [cytosol] | several | - | ECP_1940 or ECP_1939 | -

Genes: ECP_1940, ECP_1939